# Cytochrome c oxidase
KEGG module M00154
Class: Pathway modules > Energy metabolism > ATP synthesis

Required orthologs, block by block
(1) complex of heme o synthase (COX10, ctaB, K02257) + cytochrome c oxidase subunit 3 (COX3, K02262) + cytochrome c oxidase subunit 1 (COX1, K02256) + cytochrome c oxidase subunit 2 (COX2, K02261) + cytochrome c oxidase subunit 4 (COX4, K02263) + cytochrome c oxidase subunit 5a (COX5A, K02264) + cytochrome c oxidase subunit 5b (COX5B, K02265) + cytochrome c oxidase subunit 6a (COX6A, K02266) + cytochrome c oxidase subunit 6b (COX6B, K02267) + cytochrome c oxidase subunit 6c (COX6C, K02268) + cytochrome c oxidase subunit 7a (COX7A, K02270) + optionally cytochrome c oxidase subunit 7b (COX7B, K02271) + cytochrome c oxidase subunit 7c (COX7C, K02272) + optionally cytochrome c oxidase subunit 8 (COX8, K02273) + cytochrome c oxidase assembly protein subunit 11 (COX11, ctaG, K02258) + heme a synthase (COX15, ctaA, K02259) + cytochrome c oxidase assembly protein subunit 17 (COX17, K02260) Genes: human COX10, MT-CO3, MT-CO1, MT-CO2, COX4I1, COX4I2, COX5A, COX5B, COX6A1, COX6A2, COX6B2, COX6B1, COX6C, COX7A1, COX7A2, COX7A2L, COX7B, COX7B2, COX7C, COX8A, COX8C, COX11, COX15, COX17; budding yeast COX10, COX3, COX1, AI4, AI5_ALPHA, COX2, COX5B, COX5A, COX6, COX4, COX13, COX12, COX8, COX11, COX15, COX17; Arabidopsis COX10, AT2G07687, cox3, cox1, cox2, AT1G80230, AT3G15640, AT4G37830, COX6B, AT1G32710, AT4G28060, AT5G57815, AT1G02410, COX15, AT1G53030, COX17; E. coli cyoE.

Logical definition
(K02257+K02262+K02256+K02261+K02263+K02264+K02265+K02266+K02267+K02268+K02270-K02271+K02272-K02273+K02258+K02259+K02260)

Compounds
- Oxygen (C00007)
- Ferrocytochrome c (C00126)
- H+ (C00080)
- Ferricytochrome c (C00125)
- H2O (C00001)

Pathways
- Oxidative phosphorylation (map00190)
- Metabolic pathways (map01100)

Comment
- Complex IV in the electron transport chain.
